HDGF (hepatoma-derived growth factor)
Signalling relations curated in SPIKE. Organism: Homo sapiens.

Interacts with: SIAH1 (IP) [PMID 16713569]